Relations of Homo sapiens CCDC8 in Comparative Toxicogenomics Database, through Pathway Commons

CCDC8 is affected by Delta(9)-tetrahydrocannabinol [PMID 29691375]; FR900359 [PMID 37730182]; N-methyl-4-phenylpyridinium [PMID 24810058]; acrylamide [PMID 28959563, 32763439]; cannabidiol [PMID 33244087]; clothianidin [PMID 31626844]; dicrotophos [PMID 28302478]; doxorubicin [PMID 29803840]; formaldehyde [PMID 20655997]; hydroquinone [PMID 31256213]; iron dichloride [PMID 35984750]; nickel atom [PMID 24768652, 25583101]; potassium chromate [PMID 22714537]; silicon dioxide [PMID 25895662]; sodium arsenite [PMID 29301061]; sodium dodecyl sulfate [PMID 31734321]; valproic acid [PMID 23179753].